Ethylenediamine-N,N'-diacetic acid
KEGG compound C21397
Also called: Ethylenediaminediacetate; EDDA

[Properties]
- Formula: C6H12N2O4
- Exact mass: 176.0797
- Mol weight: 176.17

[Reactions]
- Ethylenediaminetriacetic acid + Reduced FMN + Oxygen <=> Ethylenediamine-N,N'-diacetic acid + Glyoxylate + FMN + H2O (R11455, EC 1.14.14.33)
- EDTA + 2 Reduced FMN + 2 Oxygen <=> Ethylenediamine-N,N'-diacetic acid + 2 Glyoxylate + 2 FMN + 2 H2O (R11456, EC 1.14.14.33)

[Cross-references]
- CAS: 5657-17-0
- PubChem: 328082940
